N(7)-methylguanine-tRNA biosynthesis in Mycobacterium ulcerans (strain Agy99)

Class: tRNA modification

Member: tRNA (guanine-N(7)-)-methyltransferase, gene trmB (MUL_1098), UniProt A0PMW8, EC 2.1.1.33
  guanosine(46) in tRNA + S-adenosyl-L-methionine = N(7)-methylguanosine(46) in tRNA + S-adenosyl-L-homocysteine [RHEA:42708]
  Evidence for the pathway: by sequence model
